Slc35c2: innate immunity interactions
Curated in InnateDB. Organism: Mus musculus.

- Complex of 291 interactors (physical association; G3bp1 rna, Mug1 rna, Sepsecs rna, Kif24 rna, Rtn3 rna, Tmem210 rna, Bpifb5 rna, Bcas1 rna, Mamld1 rna, 4933411K16Rik rna, Mfge8 rna, Tead3 rna, Cope rna, P4htm rna, Dnttip1 rna, Rab11fip2 rna, Dnajc10 rna, Src rna, Fbxo28 rna, Fstl4 rna, Mrpl15 rna, Zc3h10 rna, Mob3b rna, Mt4 rna, Bdkrb1 rna, Hmox1 rna, 6030452D12Rik rna, Ubr3 rna, Ikbke rna, Ctnna1 rna, Dcaf7 rna, Kndc1 rna, Camk1g rna, Dcaf5 rna, Hira rna, Ranbp2 rna, Kpnb1 rna, Mink1 rna, BC025446 rna, 1700019G17Rik rna, Ddx17 rna, Taar9 rna, Pgf rna, Mapk8ip2 rna, Rps2 rna, Slc25a4 rna, Chid1 rna, Slc25a1 rna, Pycrl rna, Tmprss3 rna, Gm6460 rna, Draxin rna, Tnxb rna, Fus rna, Rangap1 rna, Stk17b rna, Gtpbp6 rna, Fgfr4 rna, Miox rna, 2310061C15Rik rna, Tnrc6c rna, Nlrc5 rna, Epn1 rna, Dlst rna, Neu1 rna, Asb13 rna, Rere rna, Luc7l2 rna, Srsf1 rna, Ccnc rna, Ebf4 rna, Chd4 rna, Mknk2 rna, Hadh rna, Scarf2 rna, 2310036O22Rik rna, Acsf2 rna, Cxcr4 rna, Ddi2 rna, Mtch2 rna, Zfp692 rna, Ifngr2 rna, March6 rna, Rundc3a rna, Snhg3 rna, Kpna2 rna, Sox15 rna, BC005537 rna, Hdac10 rna, Pcsk7 rna, Npm3 rna, Pfkl rna, Gabarap rna, Serpina10 rna, Ddx51 rna, Sdk2 rna, Csnk1g2 rna, Pi4ka rna, Rnf115 rna, Sumo3 rna, Gnpat rna, Masp2 rna, Tbrg4 rna, Vamp2 rna, Sdf2l1 rna, Alg9 rna, Cth rna, Parvg rna, Tssk5 rna, Sh3rf1 rna, Zranb2 rna, Sec24c rna, Recql5 rna, Psmd6 rna, Parl rna, Rsl24d1 rna, Rnf5 rna, Mdn1 rna, Rab4b rna, Rexo1 rna, Thumpd3 rna, Atp13a2 rna, Pou2af1 rna, Timm23 rna, Chd3 rna, Tmbim6 rna, Ifrd2 rna, Srsf5 rna, Gnas rna, Smg5 rna, Hnrnpab rna, Mal rna, Pex19 rna, Srpr rna, Rnf4 rna, Olfr1163 rna, Traf2 rna, Bap1 rna, Aspa rna, Shisa5 rna, Acaca rna, Ddx50 rna, Olfr684 rna, Rbx1 rna, Coq6 rna, Dtnb rna, Eif4g1 rna, Morc2a rna, Opn5 rna, Anapc2 rna, Lrrc33 rna, Rabggtb rna, Pdia6 rna, Tcf3 rna, Glt8d1 rna, Wdr61 rna, Inhbb rna, Adnp2 rna, Ilf3 rna, Ubp1 rna, Ranbp3 rna, R3hdm1 rna, Mcm7 rna, Xrn2 rna, Hiat1 rna, Mcm4 rna, Pa2g4 rna, P2rx4 rna, Dand5 rna, Slc29a1 rna, Elovl1 rna, Ccna2 rna, Rbm38 rna, Dtymk rna, Appbp2 rna, ORF61 rna, Mef2d rna, Mkrn1 rna, Tkt rna, Ddx49 rna, Dgkz rna, Amy1 rna, Nat10 rna, Ankzf1 rna, Cabin1 rna, Ptp4a2 rna, Lactb2 rna, Pml rna, Imp3 rna, Polr2d rna, Bst2 rna, Emd rna, 2010204K13Rik rna, D4Wsu53e rna, Lrrc71 rna, Rcl1 rna, Arhgap23 rna, Ahcy rna, Bhlhe40 rna, Cyb5r1 rna, Bag3 rna, Ivns1abp rna, Lphn1 rna, Ak2 rna, Spcs3 rna, Tug1 rna, Nedd8 rna, B4galt1 rna, Pitpnm2 rna, 2410001C21Rik rna, Actc1 rna, Rasal1 rna, Rnf123 rna, TDPOZ1 rna, 1300001I01Rik rna, Xrcc6bp1 rna, Rer1 rna, Cyb5b rna, Pcnp rna, Stmn1 rna, Nup62 rna, Gna11 rna, Ncapd2 rna, Dpp7 rna, Vipas39 rna, Arfgap1 rna, Cd72 rna, Mll2 rna, Klhdc2 rna, Mll3 rna, Rmnd1 rna, 2810008D09Rik rna, Wdr77 rna, Slc35c2 rna, Tlk2 rna, Pdcd6 rna, Irf3 rna, Rgl2 rna, Rrnad1 rna, Clk1 rna, BC005624 rna, Zcchc17 rna, Fermt3 rna, Dync1li1 rna, Ing4 rna, Ace rna, Mettl22 rna, Tef rna, Dnaja3 rna, Pafah1b3 rna, Pdcd11 rna, Atp2a1 rna, Sall1 rna, Ctsa rna, Atg4d rna, Rbm6 rna, Slc25a12 rna, Psmb7 rna, Dctn2 rna, Ino80 rna, Chtop rna, Fbxl3 rna, Bmi1 rna, Csnk1d rna, Arl1 rna, Clcn4-2 rna, Tuba3a rna, Oxct1 rna, Trim25 rna, Tbc1d23 rna, Pnp rna, Mbtd1 rna, Trim11 rna, Akt3 rna, Kif1c rna, Prpsap1 rna, Smap2 rna, Larp1 rna, Olfr456 rna, Supt4h1 rna, Spata2 rna, Uhrf1bp1l rna, Sae1 rna). rna immunoprecipitation, B cell, spleen, PMID 23553835